emulphogene BC 720
Homo sapiens, Comparative Toxicogenomics Database, MeSH C007590

Emulphogene BC 720 results in increased expression of mRNA:
- ARNT, ATF6, ATM, BID, CA9, CCL2, CD40LG, CRP, DDIT3, EPO, FAS, HMOX1, HSPA5, IFNG, IL1A, IL6, MCL1, MMP9, TLR4, TNF, TNFRSF10A, TNFRSF1A, ULK1 (PMID 25398874)

Effects on cell and tissue processes:
- emulphogene BC 720 results in increased cell death, in Brain, Cell Line, Tumor (PMID 25398874)
